Pathway figure: IL-18 synthesis and signaling
Paper: A Narrative Review of the IL-18 and IL-37 Implications in the Pathogenesis of Atopic Dermatitis and Psoriasis: Prospective Treatment Targets. Lluís Rusiñol, et al. Int J Mol Sci. 2024 Aug;25(15). PMC11312859, F2
Text mining of the figure suggests these Homo sapiens genes: IL18, IFNAR1, IFNAR2, IRF6, GSDMD, IL18RAP, IRAK1, PHB2, SIL1, MAPK8, MAPK9, MAPK10, EPHB2, MAPK1, MAPK3

Caption: IL-18 synthesis and signaling. Top: Lipopolysaccharide and IFN induce the synthesis of pro-IL-18 and IL-18BP. Concurrently, the inflammasome activates pro-caspase-1 into caspase-1, which cleaves pro-IL-18 into IL-18. Additionally, caspase-1 cleaves gasdermin D (GSDMD) into N-GSDMD, forming pores through which IL-18 is released from the cells. Bottom: Once secreted into the extracellular space, IL-18 can bind to its receptor (IL-18R) or to IL-18 binding protein (IL-18BP). Binding to IL-18BP inhibits IL-18 signaling, whereas binding to IL-18R initiates the signaling cascade. The cytosolic domain of IL-18R contains a Toll/IL-1 receptor (TIR) domain that recruits Myd88, facilitating the recruitment of IL-1 receptor-associated kinase (IRAK). IRAK then associates with TNF receptor-associated factor 6 (TRAF6), which in turn binds to the kinase TAK1. TAK1 phosphorylates and activates NF-κB-inducing kinase (NIK). Activated NIK then activates the IκB kinase (IKK) complex, which phosphorylates IkB, leading to IkB ubiquitination and rapid degradation. This process liberates the NF-κB transcription factor, allowing it to translocate to the nucleus, where it binds to κB sites in the promoter regions of inflammatory genes. Moreover, TRAF6 phosphorylation also connects with apoptosis signal-regulating kinase 1 (ASK1) through TAK1, activating downstream mitogen-activated protein kinase (MAPK) signaling pathways, including p38 MAPK, c-Jun N-terminal kinase (JNK), phosphoinositide 3-kinase/protein kinase B (PI3K/AKT), and extracellulart signal-regulated kinase (ERK). This cascade culminates in the activation of the AP-1 transcription factor. Created with biorender.com. Abbreviations: LPS, lipopolysaccharide; IFN, interferon; GSDMD, gasdermin D; N-GSDMD, N-terminal gasdermin D, TIR, Toll/IL-1 receptor; Myd88, Myeloid differentiation primary response 88; IRAK, interleukin-1 receptor associated kinase; TRAF 6, TNF receptor-associated factor 6; TAK1, transforming growth factor-b-activated kinase 1; NIK, nuclear factor kappa B (NF-κB)-induced kinase; IKK, inhibitor of nuclear kappa B kinase; IkB, inhibitor of nuclear kappa B; NF-kB, nuclear factor kappa B; ASK1, apoptosis signal-regulating kinase 1; p38MAPK, p38 mitogen-activated protein kinase; JNK, Jun kinase; PI3K, phosphoinositide 3-kinase; AKT, protein kinase B; ERK extracellular regulated protein kinases; AP-1, activator protein 1
